EC 5.4.99.30: UDP-arabinopyranose mutase (BRENDA)
Reaction: UDP-beta-L-arabinofuranose = UDP-beta-L-arabinopyranose
Class: Isomerases > Intramolecular transferases > Transferring other groups
Synonyms: CrUAM, Os03g0599800 protein, Os03g40270 protein, Os07g0604800 protein, Os07g41360 protein, OsUAM, OsUAM1, OsUAM3, RGP1, RGP2, RGP3, RGPs3, UAM1, UAM3, UAMs3, UDP-arabinopyranose mutase
KEGG pathways: Amino sugar and nucleotide sugar metabolism

Konishi, T.; Miyazaki, Y.; Yamakawa, S.; Iwai, H.; Satoh, S.; Ishii, T. Purification and biochemical characterization of recombinant rice UDP-arabinopyranose mutase generated in insect cells (2010), Biosci. Biotechnol. Biochem., 74, 191-194.
Organisms: Oryza sativa
Protein: UAM3 (Q6Z4G3), UAM1 (Q8H8T0)
Substrates and products: UDP-beta-L-arabinofuranose <=> UDP-beta-L-arabinopyranose (the ratio of UDP-beta-L-arabinopyranose to UDP-beta-L-arabinofuranose reaches a plateau at 93:7 from both pyranose- and furanose-forming directions)
Activators (+): the combination of rUAM1, rUAM2, and rUAM3 increases activity 1.7fold as compared with that of the sum total of rUAM1, rUAM2, and rUAM3. This suggests that UAM isoenzymes work synergistically to increase activity
Inhibitors (-): UDP (competitive inhibition, lower affinity for enzyme than substrate); UDP-Gal (activity decreases by 40% under pretreatment for 3 h); UDP-Glc (activity decreases by 40% under pretreatment for 3 h); UDP-Xyl (activity decreases by 40% under pretreatment for 3 h)
Ki: 1.4 mM for UDP (pH 6.8, 25°C)
KM: 0.0228 mM for UDP-beta-L-arabinofuranose (pH 6.8, 25°C); 0.0454 mM for UDP-beta-L-arabinopyranose (pH 6.8, 25°C)
kcat: 0.185 s-1 for UDP-beta-L-arabinopyranose (pH 6.8, 25°C); 0.474 s-1 for UDP-beta-L-arabinofuranose (pH 6.8, 25°C)
kcat/KM: 20.8 mM-1 s-1 for UDP-beta-L-arabinofuranose (pH 6.8, 25°C); 40.8 mM-1 s-1 for UDP-beta-L-arabinopyranose (pH 6.8, 25°C)
Source tissue: seedling
Subunits: x * 40000, SDS-PAGE; x * 41349, calculated from sequence
Molecular weight: native mutase is likely to exist as a complex composed of several different UDP-arabinopyranose mutases; 40000 Da (x * 40000, SDS-PAGE); 41349 Da (x * 41349, calculated from sequence)
pH optimum: 6 (pyranose forming activity); 6.5 (furanose-forming activity)
pH range: 4-8 (pH 4.0: about 40% of maximal activity, pH 8.0: about 55% of maximal activity, pyranose forming activity); 5-8 (pH 5.0: about 50% of maximal activity, pH 8.0: about 50% of maximal activity, furanose-forming activity)
Temperature optimum: 50 °C
Temperature range: 30-60 °C (30°C: about 50% of maximal activity, 60°C: about 85% of maximal activity)
Thermal stability: 25 °C (80 h, 50% loss of activity); 50 °C (1 h, 50% loss of activity)
Stability: rUMA1 expressed in insect cells retains activity after repeated cycles of freezing and thawing
Cloning: expression in insect cells
Names used: UAM1; UAM3

Konishi, T.; Ohnishi-Kameyama, M.; Funane, K.; Miyazaki, Y.; Konishi, T.; Ishii, T. An arginyl residue in rice UDP-arabinopyranose mutase is required for catalytic activity and autoglycosylation (2010), Carbohydr. Res., 345, 787-791.
Organisms: Oryza sativa
Protein: UAM3 (Q6Z4G3), UAM1 (Q8H8T0) (UAM3 (Q6Z4G3): L. cv. Nihonbare; UAM1 (Q8H8T0): L. cv. Nihonbare)
Reaction and mechanism: UDP-beta-L-arabinofuranose = UDP-beta-L-arabinopyranose (in functional UDP-arabinopyranose mutases a specific arginyl residue is reversibly glycosylated. This arginyl residue together with a DXD motif is required for catalytic activity)
Substrates and products: UDP-beta-L-arabinofuranose <=> UDP-beta-L-arabinopyranose (in functional UDP-arabinopyranose mutases a specific arginyl residue is reversibly glycosylated. This arginyl residue together with a DXD motif is required for catalytic activity)
Source tissue: seedling
Post-translational modification: glycoprotein (autoglycosylation occurs at a specific arginyl residue in recombinant UDP-arabinopyranose mutase that is essential for mutase activity)
Variants: D112N (activity is 131% of wild-type activity); R149A (activity is 154.1% of wild-type activity); R151A (no activity); R156A (activity is 0.1% of wild-type activity); R158A (activity is 5.7% of wild-type activity); R163A (activity is 2.0% of wild-type activity); R165A (activity is 131% of wild-type activity); R165K (activity is 131% of wild-type activity)
Names used: Os03g0599800 protein; Os07g0604800 protein; OsUAM1; OsUAM3

Konishi, T.; Takeda, T.; Miyazaki, Y.; Ohnishi-Kameyama, M.; Hayashi, T.; O'Neill, M.A.; Ishii, T. A plant mutase that interconverts UDP-arabinofuranose and UDP-arabinopyranose (2006), Glycobiology, 17, 345-354.
Organisms: Oryza sativa
Protein: RPG2 (O82706), UAM1 (Q8H8T0) (RPG2 (O82706): fragment; L. cv. Koshihikari; UAM1 (Q8H8T0): L. cv. Koshihikari)
Reaction and mechanism: UDP-beta-L-arabinofuranose = UDP-beta-L-arabinopyranose (the reaction is reversible and at thermodynamic equilibrium the pyranose form is favored over the furanose form (90:10))
Natural substrates and products: UDP-beta-L-arabinofuranose <=> UDP-beta-L-arabinopyranose
Substrates and products: UDP-beta-L-arabinofuranose <=> UDP-beta-L-arabinopyranose (the reaction is reversible and at thermodynamic equilibrium the pyranose form is favored over the furanose form (90:10)); UDP-beta-L-arabinofuranose -> UDP-beta-L-arabinopyranose (the reaction is reversible and at thermodynamic equilibrium the pyranose form is favored over the furanose form (90:10)); UDP-beta-L-arabinopyranose <=> UDP-beta-L-arabinofuranose
Cofactors: the enzyme does not require a cofactor
Metals and ions: Mn2+ (5 mM, activity almost doubles); no affect: CaCl2, MgCl2, CuSO4, ZnCl2, and CoCl2 at 5 mM
Inhibitors (-): EDTA (5 mM, complete inhibition; 5 mM, complete inhibition); no affect: CaCl2, MgCl2, CuSO4, ZnCl2, and CoCl2 at 5 mM; no affect: CaCl2, MgCl2, CuSO4, ZnCl2, and CoCl2 at 5 mM; UDP-Gal (decrease in mutase activity, when the nucleotide sugar reacts with the enzyme prior to the addition of beta-L-arabinofuranose; decrease in mutase activity, when the nucleotide sugar reacts with the enzyme prior to the addition of beta-L-arabinofuranose); UDP-Glc (decrease in mutase activity, when the nucleotide sugar reacts with the enzyme prior to the addition of beta-L-arabinofuranose; decrease in mutase activity, when the nucleotide sugar reacts with the enzyme prior to the addition of beta-L-arabinofuranose); UDP-Xyl (decrease in mutase activity, when the nucleotide sugar reacts with the enzyme prior to the addition of beta-L-arabinofuranose; decrease in mutase activity, when the nucleotide sugar reacts with the enzyme prior to the addition of beta-L-arabinofuranose)
KM: 0.0531 mM for UDP-beta-L-arabinofuranose (pH 6.8, 25°C); 0.055 mM for UDP-beta-L-arabinopyranose (pH 6.8, 25°C)
Specific activity: 35.2 µmol/min/mg
Localisation: cytosol
Source tissue: seedling
Post-translational modification: glycoprotein (rUAM1 is autoglycosylated when each protein reacts separately with UDP-Glc. Reversibly glycosylated in the presence of UDP-Glc); glycoprotein (rUAM3 is autoglycosylated when each protein reacts separately with UDP-Glc. Reversibly glycosylated in the presence of UDP-Glc)
Subunits: x * 41000, SDS-PAGE
Molecular weight: 41000 Da (x * 41000, SDS-PAGE); 460000 Da (mutase is likely to exist as a complex composed of numerous proteins, gel filtration)
pH optimum: 5.5-6 (formation of beta-L-arabinofuranose); 7-7.5 (formation of beta-L-arabinopyranose)
Temperature optimum: 55 °C
Stability: repeated cycles of freezing and thawing did not significantly affect mutase activity
Storage: -20°C, mutase activity is stable for at least 3 months; 4°C, mutase activity is stable for 3 weeks
Cloning: expressed in Escherichia coli
Names used: Os03g40270 protein; Os07g41360 protein; RGP1; RGPs3; UAM1; UAMs3

Kotani, A.; Tsuji, M.; Azama, Y.; Ishii, T.; Takeda, T.; Yamashita, T.; Shimojima, M.; Konishi, T. Purification and characterization of UDP-arabinopyranose mutase from Chlamydomonas reinhardtii (2013), Biosci. Biotechnol. Biochem., 77, 1874-1878.
Organisms: Chlamydomonas reinhardtii
Substrates and products: UDP-beta-L-arabinofuranose -> UDP-beta-L-arabinopyranose
KM: 0.148 mM for UDP-beta-L-arabinopyranose (pH 6, 25°C, native enzyme); 0.152 mM for UDP-beta-L-arabinofuranose (pH 6, 25°C, native enzyme); 0.371 mM for UDP-beta-L-arabinofuranose (pH 6, 25°C, recombinant enzyme); 10.3 mM for UDP-beta-L-arabinopyranose (pH 6, 25°C, recombinant enzyme)
kcat: 0.93 s-1 for UDP-beta-L-arabinopyranose (pH 6, 25°C, recombinant enzyme); 1.44 s-1 for UDP-beta-L-arabinopyranose (pH 6, 25°C, native enzyme); 1.44 s-1 for UDP-beta-L-arabinofuranose (pH 6, 25°C, recombinant enzyme); 5.98 s-1 for UDP-beta-L-arabinofuranose (pH 6, 25°C, native enzyme)
kcat/KM: 0.09 mM-1 s-1 for UDP-beta-L-arabinopyranose (pH 6, 25°C, recombinant enzyme); 0.7 mM-1 s-1 for UDP-beta-L-arabinofuranose (pH 6, 25°C, recombinant enzyme); 9.73 mM-1 s-1 for UDP-beta-L-arabinopyranose (pH 6, 25°C, native enzyme); 39.3 mM-1 s-1 for UDP-beta-L-arabinofuranose (pH 6, 25°C, native enzyme)
Localisation: cytosol
pH optimum: 6
pH range: 5-6
Temperature optimum: 65 °C
Thermal stability: 60 °C (enzymatic activity decreases to 24.5% after 60 min)
Cloning: expressed in Escherichia coli
Purification: purified 94fold using hydrophobic chromatography and gel filtration
Names used: CrUAM; UDP-arabinopyranose mutase

Konishi, T.; Aohara, T.; Igasaki, T.; Hayashi, N.; Miyazaki, Y.; Takahashi, A.; Hirochika, H.; Iwai, H.; Satoh, S.; Ishii, T. Down-regulation of UDP-arabinopyranose mutase reduces the proportion of arabinofuranose present in rice cell walls (2011), Phytochemistry, 72, 1962-1968.
Organisms: Oryza sativa
Function: malfunction (RNAi is used to downregulate OsUAM gene expression. This leads to a reduction of between 6 and 44% in the amounts of arabinofuranose in the cell wall, a decrease in the extent of substitution of the xylan backbone, and a reduction of between 25% and 80% in the ferulic acid or p-coumaric acid contents of the wall. Transgenic rice plants with a >25% reduction in arabinose content are dwarfed and infertile)
Names used: OsUAM

Rautengarten, C.; Ebert, B.; Herter, T.; Petzold, C.J.; Ishii, T.; Mukhopadhyay, A.; Usadel, B.; Scheller, H.V. The interconversion of UDP-arabinopyranose and UDP-arabinofuranose is indispensable for plant development in Arabidopsis (2011), Plant Cell, 23, 1373-1390.
Organisms: Arabidopsis thaliana
Protein: RGP3 (O22666), RGP2 (Q9LFW1), RGP1 (Q9SRT9)
Substrates and products: UDP-beta-L-arabinofuranose -> UDP-beta-L-arabinopyranose
Specific activity: RGP1 shows higher enzymatic activity than isoenzyme RGP2. RGP3 shows a very low enzymatic activity
Function: malfunction (Arabidopsis lines with reduced RGP1 and/or RGP2 expression are deficient in cell wall L-arabinose and exhibit severe developmental defects)
Localisation: cytosol; Golgi vesicle
Source tissue: flower; seedling; silique; silique (almost exclusively detected in siliques, with the highest levels 6 to 8 d post anthesis)
Molecular weight: 40600 Da (calculated from cDNA); 41300 Da (calculated from cDNA)
pH optimum: 6.8 (assay at)
Temperature optimum: 30 °C (assay at)
Cloning: expressed in Escherichia coli as a His-tagged fusion protein
Names used: RGP1; RGP2; RGP3

Kuttiyatveetil, J.R.A.; Sanders, D.A.R. Analysis of plant UDP-arabinopyranose mutase (UAM) Role of divalent metals and structure prediction (2017), Biochim. Biophys. Acta, 1865, 510-519 .
Organisms: Arabidopsis thaliana, Oryza sativa Japonica Group
Protein: RGP3 (O22666), RGP2 (Q9LFW1), RGP1 (Q9SRT9) [Arabidopsis thaliana]; UAM1 (Q8H8T0) [Oryza sativa Japonica Group]
Natural substrates and products: UDP-beta-L-arabinofuranose -> UDP-beta-L-arabinopyranose [Arabidopsis thaliana, Oryza sativa Japonica Group]
Metals and ions: Ca2+ (displays less than 10% of the activity with Mn2+ at 0.08 mM, the activity does not increase at higher concentrations of Ca2+) [Arabidopsis thaliana, Oryza sativa Japonica Group]; Ca2+ (displays less than 5% of the activity with Mn2+ at 0.08 mM, the activity does not increase at higher concentrations of Ca2+) [Arabidopsis thaliana]; Co2+ (displays about 60% of the activity with Mn2+ at 0.08 mM) [Arabidopsis thaliana, Oryza sativa Japonica Group]; Co2+ (displays about 65% of the activity with Mn2+ at 0.08 mM) [Arabidopsis thaliana]; Cu2+ (displays less than 10% of the activity with Mn2+ at 0.08 mM, the activity does not increase at higher concentrations of Cu2+) [Arabidopsis thaliana, Oryza sativa Japonica Group]; Cu2+ (displays less than 5% of the activity with Mn2+ at 0.08 mM, the activity does not increase at higher concentrations of Cu2+) [Arabidopsis thaliana]; Mg2+ (displays less than 10% of the activity with Mn2+ at 0.08 mM, the activity does not increase at higher concentrations of Mg2+) [Arabidopsis thaliana, Oryza sativa Japonica Group]; Mg2+ (displays less than 5% of the activity with Mn2+ at 0.08 mM, the activity does not increase at higher concentrations of Mg2+) [Arabidopsis thaliana]; Mn2+ (activates, best divalent metal ion, optimal at 0.08 mM, 45% of maximal activity at 5 mM) [Oryza sativa Japonica Group]; Mn2+ (activates, best divalent metal ion, optimal at 0.08 mM, about 20% of maximal activity at 1 mM, complete inhibition at 5 mM) [Arabidopsis thaliana]; Mn2+ (activates, best divalent metal ion, optimal at 0.08 mM, about 25% of maximal activity at 1 mM, complete inhibition at 5 mM) [Arabidopsis thaliana]; the enzyme requires divalent metal ions for catalytic activity, divalent metal ion dependency of UAM from Arabidopsis thaliana, compared to Oryza sativa [Arabidopsis thaliana]; the enzyme requires divalent metal ions for catalytic activity, divalent metal ion dependency of UAM from Oryza sativa, compared to Arabidopsis thaliana [Oryza sativa Japonica Group]; Zn2+ (displays about 60% of the activity with Mn2+ at 0.08 mM) [Arabidopsis thaliana]; Zn2+ (displays about 70% of the activity with Mn2+ at 0.08 mM) [Arabidopsis thaliana, Oryza sativa Japonica Group]
Inhibitors (-): Mn2+ (activates, best divalent metal ion, optimal at 0.08 mM, about 20% of maximal activity at 1 mM, complete inhibition at 5 mM; activates, best divalent metal ion, optimal at 0.08 mM, about 20% of maximal activity at 1 mM, complete inhibition at 5 mM; activates, best divalent metal ion, optimal at 0.08 mM, about 25% of maximal activity at 1 mM, complete inhibition at 5 mM) [Arabidopsis thaliana]; n-butanol [Arabidopsis thaliana, Oryza sativa Japonica Group]
Function: three-dimensional structure modeling of isozyme UAM1 [Oryza sativa Japonica Group]
Expression: up-regulated (some of the AtRGPs such as the more temperature stable AtRGP2 and tRGP3 may be expressed by the plant as a response to heat stress, or during different stages of development) [Arabidopsis thaliana]
Localisation: cell wall (plant cell wall and leaf cell wall) [Arabidopsis thaliana]
Source tissue: leaf [Arabidopsis thaliana]; some of the AtRGPs such as the more temperature stable AtRGP2 and tRGP3 may be expressed by the plant as a response to heat stress, or during different stages of development [Arabidopsis thaliana]
pH optimum: 6.8 [Arabidopsis thaliana]; 6.8 (assay at) [Oryza sativa Japonica Group]
pH range: 4-9 (activity range, profile overview) [Arabidopsis thaliana]; 4.5-9 (activity range, profile overview) [Arabidopsis thaliana]
Temperature optimum: 37 °C (assay at) [Oryza sativa Japonica Group]; 55 °C (broad optimum) [Arabidopsis thaliana]; 60 °C [Arabidopsis thaliana]; 60 °C (broad optimum) [Arabidopsis thaliana]
Temperature range: 20-100 °C (over 90% of maximal activity at 40-90°C, 60% at 20°C and 100°C, profile overview) [Arabidopsis thaliana]; 20-90 °C (over 50% of maximal activity within this range, profile overview) [Arabidopsis thaliana]; 30-95 °C (over 80% of maximal activity within this range, 40% at 15°C, over 90% at 35-85°C, profile overview) [Arabidopsis thaliana]
Cloning: gene RGP1, recombinant overexpression of His-MBP-tagged isozyme in Escherichia coli strain BL21 Gold [Arabidopsis thaliana]; gene RGP2, recombinant overexpression of His-MBP-tagged isozyme in Escherichia coli strain BL21 Gold [Arabidopsis thaliana]; gene RGP3, recombinant overexpression of His-MBP-tagged isozyme in Escherichia coli strain BL21 Gold [Arabidopsis thaliana]; isozyme UAM1, recombinant expression of His-tagged wild-type and mutant enzymes in Escherichia coli strain BL21 [Oryza sativa Japonica Group]
Purification: recombinant His-MBP-tagged isozyme RGP1 from Escherichia coli strain BL21 Gold by nickel affinity chromatography, tag cleavage with TEV protease, followed by another step of nickel affinity chromatography, and gel filtration [Arabidopsis thaliana]; recombinant His-MBP-tagged isozyme RGP2 from Escherichia coli strain BL21 Gold by nickel affinity chromatography, tag cleavage with TEV protease, followed by another step of nickel affinity chromatography, and gel filtration [Arabidopsis thaliana]; recombinant His-MBP-tagged isozyme RGP3 from Escherichia coli strain BL21 Gold by nickel affinity chromatography, tag cleavage with TEV protease, followed by another step of nickel affinity chromatography, and gel filtration [Arabidopsis thaliana]; recombinant His-tagged wild-type and mutant isozymes UAM1 from Escherichia coli strain BL21 by nickel affinity chromatography [Oryza sativa Japonica Group]
Names used: AtRGP1 [Arabidopsis thaliana]; AtRGP2 [Arabidopsis thaliana]; AtRGP3 [Arabidopsis thaliana]; OsUAM1 [Oryza sativa Japonica Group]; RGP1 [Arabidopsis thaliana]; RGP2 [Arabidopsis thaliana]; RGP3 [Arabidopsis thaliana]; UAM [Oryza sativa Japonica Group]

Rancour, D.M.; Hatfield, R.D.; Marita, J.M.; Rohr, N.A.; Schmitz, R.J. Cell wall composition and digestibility alterations in Brachypodium distachyon achieved through reduced expression of the UDP-arabinopyranose mutase (2015), Front. Plant Sci., 6, 446 .
Organisms: Brachypodium distachyon, Brachypodium distachyon Bd21
Protein: LOC100838265 (I1GQE9), LOC100836426 (I1GSJ4), LOC100828998 (I1HRV4), LOC100822188 (I1J2W9) [Brachypodium distachyon]; LOC100822188 (I1J2W9) [Brachypodium distachyon Bd21]
Natural substrates and products: UDP-beta-L-arabinofuranose -> UDP-beta-L-arabinopyranose [Brachypodium distachyon, Brachypodium distachyon Bd21]
Function: malfunction (RNAi mutants of isozyme BdRGP1 result in large alterations in cell wall carbohydrate composition with significant decreases in cell wall arabinose content but with minimal change in plant stature. Real-time PCR analysis indicates that gene expression levels for BdRGP1, BdRGP2, and BdRGP3 are reduced in RNAi-RGP1 plants to 15-20%of controls. Cell wall arabinose content is reduced by 23-51%of control levels. No alterations in cell wall xylose and glucose content are observed. Corresponding decreases in cell wall ferulic acid and ferulic acid-dimers are observed. Additionally, cell wall 4-coumarates are decreased. The cell wall decrease in 4-coumarates corresponds to arabinose-coupled 4-coumarates. Xylanase-mediated digestibility of RNAi-RGP1 Brachypodium cell walls results in a near 2fold increase of released total carbohydrate. Cellulolytic hydrolysis of cell wall material is inhibited in leaves of RNAi-RGP1 mutants) [Brachypodium distachyon]; physiological function (the enzyme is involved in cell wall carbohydrate biosynthesis, the cell wall composition has a complex effect on digestibility of grass plants) [Brachypodium distachyon]
Source tissue: leaf [Brachypodium distachyon]; leaf sheath [Brachypodium distachyon]; isozyme RGP3 expression is present in sheath and stem samples but not leaf blade samples regardless of developmental stage, RGP isozymes expression patterns in plant tissues, quantitative real-time PCR enzyme expression analysis, overview. RGP3 shows a low expression compared to the other isozymes [Brachypodium distachyon]; RGP isozymes expression patterns in plant tissues, quantitative real-time PCR enzyme expression analysis, overview [Brachypodium distachyon]; seedling [Brachypodium distachyon]; stem [Brachypodium distachyon]
Post-translational modification: glycoprotein (the enzyme is a reversibly glycosylated protein) [Brachypodium distachyon]
Variants: D110A (site-directed mutagenesis) [Brachypodium distachyon]; D111A (site-directed mutagenesis) [Brachypodium distachyon]; D112A (site-directed mutagenesis) [Brachypodium distachyon]; H273A (site-directed mutagenesis) [Brachypodium distachyon]; specific knockout of the isozyme by RNAi-mediated gene-suppression, overexpression by constitutive expression approach, phenotypes, phenotypes, detailed overview. Analysis of phenotypes for generation of UDP-sugar interconversion pathway transgenic Brachypodium distachyon lines resulting in cell wall carbohydrate composition changes with improved digestibility and normal plant stature [Brachypodium distachyon]; specific knockout of the isozyme by RNAi-mediated gene-suppression, overexpression by constitutive expression approach, phenotypes, phenotypes, detailed overview. Analysis of phenotypes for generation of UDP-sugar interconversion pathway transgenic Brachypodium distachyon lines resulting in cell wall carbohydrate composition changes with improved digestibility and normal plant stature. Targeted manipulation of UDP-sugar biosynthesis can result in biomass with substantially altered compositions [Brachypodium distachyon]
Cloning: isozyme RGP1, recombinant overexpression in Brachypodium distachyon strain Bd21-3 using the Agrobacterum tumefaciens strain AGL1 transformation method, quantitative real-time PCR enzyme expression analysis [Brachypodium distachyon]; isozyme RGP2, recombinant overexpression in Brachypodium distachyon strain Bd21-3 using the Agrobacterum tumefaciens strain AGL1 method, quantitative real-time PCR enzyme expression analysis [Brachypodium distachyon]; isozyme RGP3, recombinant overexpression in Brachypodium distachyon strain Bd21-3 using the Agrobacterum tumefaciens strain AGL1 transformation method, quantitative real-time PCR enzyme expression analysis [Brachypodium distachyon]; isozyme RGP4, recombinant overexpression in Brachypodium distachyon strain Bd21-3 using the Agrobacterum tumefaciens strain AGL1 transformation method, quantitative real-time PCR enzyme expression analysis [Brachypodium distachyon]
Names used: BdRGP1 [Brachypodium distachyon]; Bradi1g15050 (locus name) [Brachypodium distachyon]; Bradi1g21990 (locus name) [Brachypodium distachyon]; Bradi2g50660 (locus name) [Brachypodium distachyon]; Bradi5g24850 (locus name) [Brachypodium distachyon]; LOC100822188 (locus name) [Brachypodium distachyon]; LOC100828998 (locus name) [Brachypodium distachyon]; LOC100836426 (locus name) [Brachypodium distachyon]; LOC100838265 (locus name) [Brachypodium distachyon]; RGP1 [Brachypodium distachyon]; RGP2 [Brachypodium distachyon]; RGP3 [Brachypodium distachyon]; RGP4 [Brachypodium distachyon]

Honta, H.; Inamura, T.; Konishi, T.; Satoh, S.; Iwai, H. UDP-arabinopyranose mutase gene expressions are required for the biosynthesis of the arabinose side chain of both pectin and arabinoxyloglucan, and normal leaf expansion in Nicotiana tabacum (2018), J. Plant Res., 131, 307-317 .
Organisms: Nicotiana tabacum
Protein: cv. Bright Yellow-2
Natural substrates and products: UDP-beta-L-arabinofuranose -> UDP-beta-L-arabinopyranose
Function: evolution (the Nicotiana tabacum UAM gene family consists of four members); malfunction (the NtUAMKD mutant, with all four isozymes knocked out, shows abnormal leaf development in the form of a callus-like structure and many holes in the leaf epidermis. A clear reduction in the pectic arabinan content is observed in the tissue of the NtUAM-KD leaf. The arabinose/xylose ratio in the xyloglucan-rich cell wall fraction is drastically reduced in NtUAM-KD); physiological function (UDP-arabinopyranose mutase gene expressions are required for the biosynthesis of the arabinose side chain of both pectin and arabinoxyloglucan, and normal leaf expansion in Nicotiana tabacum)
Localisation: cell wall
Source tissue: leaf
Variants: generation of RNAi transformants (NtUAM-KD) to downregulate all four of the UAM members, phenotype, genetic RNAi constructs, overview. Downregulation of NtUAMs expression effects on the localization of arabinan in leaf, and NtUAM knockdown causes the abnormal callus and hole in epidermal tissues
Cloning: genes UAM1-4, sequence comparisons and phylogenetic tree, subcloning in Escherichia coli strain DH5alpha, recombinant expression in of RNAi constructs for all 4 isozymes UAM1-4 in Nicotiana tabacum via Agrobacterium tumefaciens strain GV2260-mediated transformation, RT-PCR expression analysis
Names used: NtUAM

Sumiyoshi, M.; Inamura, T.; Nakamura, A.; Aohara, T.; Ishii, T.; Satoh, S.; Iwai, H. UDP-arabinopyranose mutase 3 is required for pollen wall morphogenesis in rice (Oryza sativa) (2015), Plant Cell Physiol., 56, 232-241 .
Organisms: Oryza sativa Japonica Group
Protein: UAM3 (Q6Z4G3)
Natural substrates and products: UDP-beta-L-arabinofuranose <=> UDP-beta-L-arabinopyranose
Function: evolution (the UAM gene family has three members in Oryza sativa); malfunction (OsUAM3-knockdown plants grow normally, but show abnormal phenotypes in reproductive tissues, especially in terms of the pollen cell wall and exine. Pollen formation is abnormal in OsUAM3-KD plants, and KI-I2 staining for starch content shows that OsUAM3-KD pollen is abnormal and accumulates little starch. Low levels of arabinan in OsUAM3-KD pollen grains); physiological function (isozyme OsUAM3 has a different function from that of isozymes OsUAM1 and OsUAM2i, sozyme UDP-arabinopyranose mutase 3 is required for pollen wall morphogenesis in Oryza sativa. L-Arabinose is one of the main constituents of cell wall polysaccharides such as pectic rhamnogalacturonan I, RG-I, glucuronoarabinoxylans and other glycoproteins. It is found predominantly in the furanose form rather than in the thermodynamically more stable pyranose form. UDP-L-arabinofuranose (UDP-Araf), rather than UDP-L-arabinopyranose (UDP-Arap), is a sugar donor for the biosynthesis of arabinofuranosyl (Araf) residues. UDP-arabinopyranose mutases (UAMs) interconvert UDP-Araf and UDP-Arap and are involved in the biosynthesis of polysaccharides including Araf)
Source tissue: OsUAM3 coexpression networks include pectin catabolic enzymes. Co-expression network in silico analysis, quantitative RT-PCR analysis of OsUAM isozymes gene expression in various organs at different developmental stages, overview; pollen (OsUAM1 and OsUAM2 are expressed ubiquitously throughout plant development, but OsUAM3 is expressed primarily in reproductive tissue, particularly at the pollen cell wall formation developmental stage)
Variants: RNA interference (RNAi)-knockdown transformants (OsUAM3-KD) specific for OsUAM3. Modifications of cell wall polysaccharides at the cellular level are determined using antibodies against polysaccharides including Araf, low levels of arabinan in OsUAM3-KD pollen grains
Cloning: gene UAM3 or RGP3, OsUAM3 expression is independent from OsUAM1 and OsUAM2 co-expression networks
Names used: OsUAM3; UDP-arabinopyranose mutase 3